Regulator: uracil
Type: small molecule
Organism: Homo sapiens
Identifier: CHEBI:17568

Targets:
- uracil (small molecule) up-regulates the quantity of 2'-deoxyuridine (small molecule) as its precursor. PMID 21855639
- uracil (small molecule) up-regulates the quantity of uridine (small molecule) as its precursor. PMID 21855639